MNXR187150: reaction in the MetaNetX namespace

Reaction: L-1-PHOSPHATIDYL-ETHANOLAMINE + lipid A-core = DIACYLGLYCEROL + lipid A-core oligosaccharide phosphoethanolamine (hep I)
Not balanced or not checked.
Compounds:
- L-1-PHOSPHATIDYL-ETHANOLAMINE (MNXM1108119; seedM:cpd27339), C7H12NO8P*2, charge 0, SMILES [*]C(=O)OC[C@H](COP(=O)([O-])OCC[NH3+])OC([*])=O
- lipid A-core (MNXM1371858; seedM:cpd26545), C170H295N3O94P4, charge -10, SMILES CCCCCCCCCCCCCC(=O)O[C@H](CCCCCCCCCCC)CC(=O)O[C@@H]1[C@@H](NC(=O)C[C@@H](CCCCCCCCCCC)OC(=O)CCCCCCCCCCC)[C@H](OC[C@H]2O[C@H](OP(=O)([O-])[O-])[C@H](NC(=O)C[C@H](O)CCCCCCCCCCC)[C@@H](OC(=O)C[C@H](O)CCCCCCCCCCC)[C@@H]2O)O[C@H](CO[C@]2(C(=O)[O-])C[C@@H](O[C@]3(C(=O)[O-])C[C@@H](O)[C@@H](O)[C@@H]([C@H](O)CO)O3)[C@@H](O[C@H]3O[C@H]([C@@H](O)CO)[C@@H](OP(=O)([O-])[O-])[C@H](O[C@@H]4O[C@H]([C@H](O)CO[C@H]5O[C@H]([C@@H](O)CO)[C@@H](O)[C@H](O)[C@@H]5O)[C@@H](OP(=O)([O-])[O-])[C@H](O[C@H]5O[C@H](CO[C@H]6O[C@H](CO)[C@H](O)[C@H](O)[C@H]6O)[C@@H](O)[C@H](O[C@H]6O[C@H](CO)[C@@H](O)[C@H](O)[C@H]6O[C@H]6O[C@H](CO[C@H]7O[C@H]([C@@H](O)CO[C@H]8O[C@@H](CO)[C@H](O)[C@@H](O)[C@@H]8NC(C)=O)[C@@H](O)[C@H](O)[C@@H]7O)[C@@H](O)[C@H](O)[C@H]6O)[C@H]5O)[C@@H]4O)[C@@H]3O)[C@@H]([C@H](O)CO)O2)[C@H]1OP(=O)([O-])[O-]
- DIACYLGLYCEROL (MNXM1108365; seedM:cpd26855), C5H6O5*2, charge 0, SMILES [*]C(=O)OCC(CO)OC([*])=O
- lipid A-core oligosaccharide phosphoethanolamine (hep I) (MNXM729123; metacycM:CPD-15238), C164H289N3O92P5, charge -9, SMILES CCCCCCCCCCCCCC(=O)O[C@H](CCCCCCCCCCC)CC(=O)O[C@@H]1[C@@H](NC(=O)C[C@@H](CCCCCCCCCCC)OC(=O)CCCCCCCCCCC)[C@H](OC[C@H]2O[C@H](OP(=O)([O-])[O-])[C@H](NC(=O)C[C@H](O)CCCCCCCCCCC)[C@@H](OC(=O)C[C@H](O)CCCCCCCCCCC)[C@@H]2O)O[C@H](CO[C@]2(C(=O)[O-])C[C@@H](O[C@]3(C(=O)[O-])C[C@@H](O)[C@@H](O)[C@@H]([C@H](O)CO)O3)[C@@H](O[C@H]3O[C@H]([C@@H](O)CO)[C@@H](OP(=O)([O-])OP(=O)([O-])OCC[NH3+])[C@H](O[C@H]4O[C@H]([C@H](O)CO[C@H]5O[C@H]([C@@H](O)CO)[C@@H](O)[C@H](O)[C@@H]5O)[C@@H](OP(=O)([O-])[O-])[C@H](O[C@H]5O[C@H](CO[C@H]6O[C@H](CO)[C@H](O)[C@H](O)[C@H]6O)[C@@H](O)[C@H](O[C@H]6O[C@H](CO)[C@@H](O)[C@H](O)[C@H]6O[C@H]6O[C@H](CO[C@H]7O[C@H]([C@@H](O)CO)[C@@H](O)[C@H](O)[C@@H]7O)[C@@H](O)[C@H](O)[C@H]6O)[C@H]5O)[C@@H]4O)[C@@H]3O)[C@@H]([C@H](O)CO)O2)[C@H]1OP(=O)([O-])[O-]

The same reaction in each source database:
- ModelSEED rxn46908: H+ + lipid A-core + L-1-PHOSPHATIDYL-ETHANOLAMINE = DIACYLGLYCEROL + galactosyl-(glucosyl)3-(heptosyl)4-Kdo2-lipid A-bisphosphate-phosphoethanolamine
